Ortholog: F420H2 dehydrogenase subunit A
KEGG ortholog K22158
Symbol: fpoA
EC: 1.5.98.3

## Functional classification
  KEGG Orthology (KO) > Not Included in Pathway or Brite > Unclassified: metabolism > Enzymes with EC numbers
  Enzymes > 1. Oxidoreductases > 1.5  Acting on the CH-NH group of donors > 1.5.98  With other, known, physiological acceptors > 1.5.98.3  coenzyme F420:methanophenazine dehydrogenase

## Cross-references
  COG: COG0838
  TC: 3.D.9.1

## References
  Baumer S et al. The F420H2 dehydrogenase from Methanosarcina mazei is a Redox-driven proton pump closely related to NADH dehydrogenases. J Biol Chem 275:17968-73 (2000) doi:10.1074/jbc.M000650200
